superpathway of glyoxylate cycle and fatty acid degradation

Source: MetaCyc pathway diagram

Identifier: PWY-561

Processes:
1. a (3S)-3-hydroxyacyl-CoA + NAD+ => NADH + H+ + a 3-oxoacyl-CoA
   catalysed by: FadJ; MFP a [peroxisome]; multifunctional protein MFP I [glyoxysome]; HCDH [mitochondrion]; 3-hydroxy-2-methylbutyryl-CoA dehydrogenase subunit; peroxisomal fatty acid β-oxidation multifunctional protein MFP2; FadB; multifunctional protein MFP II [glyoxysome]; multifunctional protein MFP III; FadB (inhibited by tris-hydrochloride, iodoacetamide); PBE [peroxisome]
2. a 3-oxoacyl-CoA + coenzyme A <=> a 2,3,4-saturated fatty acyl CoA + acetyl-CoA
   catalysed by: T1; 3-ketoacyl-CoA thiolase / 3-oxoacyl CoA thiolase; FadI; NSL-TP [peroxisome]; trifunctional enzyme beta subunit, mitochondrial precursor [mitochondrion]; 3-ketoacyl-CoA thiolase 2, peroxisomal; peroxisomal 3-ketoacyl-CoA thiolase; PcaF; FadA (inhibited by iodoacetamide, N-ethylmaleimide, tris); FadA
3. acetyl-CoA + glyoxylate + H2O => H+ + (S)-malate + coenzyme A
   catalysed by: malate synthase; GlcB [plasma membrane] (needs or is activated by Mg2+ [plasma membrane], Mn2+ [plasma membrane]) (inhibited by oxalate [plasma membrane], 3-bromopyruvate [plasma membrane], (S)-malate [plasma membrane], phosphoenolpyruvate [plasma membrane]); YNL117W; AceB (needs or is activated by Mg2+) (inhibited by pyruvate, oxalate); GlcB (needs or is activated by Mg2+) (inhibited by glycolate, pyruvate, oxalate); YIR031C; GlcB [plasma membrane]; MLS; malate/β-methylmalate synthase
4. H2O + fumarate <=> (S)-malate
   catalysed by: FumC; fumarase; fumarate hydratase; FumC (inhibited by tungstate, citrate); FumB (inhibited by superoxide); FumA (needs or is activated by a [4Fe-4S] iron-sulfur cluster) (inhibited by Ag+, 2-hydroxy-3-nitropropionate, superoxide, Zn2+, Cd2+, Hg2+); fumarase (inhibited by meso-tartrate [mitochondrial matrix], ATP [mitochondrial matrix], NAD+ [mitochondrial matrix]); FumE; FumD
5. (S)-malate + NAD+ <=> oxaloacetate + NADH + H+
   catalysed by: malate dehydrogenase (NAD); malate dehydrogenase; Mdh; malate dehydrogenase (NAD) [chloroplast]; malate dehydrogenase [mitochondrion]; cytosolic malate dehydrogenase; mitochondrial malate dehydrogenase [mitochondrial matrix]
6. H2O + oxaloacetate + acetyl-CoA => citrate + coenzyme A + H+
   catalysed by: citrate synthase; CitZ; GltA (needs or is activated by acetyl-CoA, K+) (inhibited by NADH, ATP, NAD+, oxaloacetate, 2-oxoglutarate, propanoyl-CoA, carboxymethyl-CoA); citrate synthase (mitochondrial) [mitochondrion]; PrpC; GltA; YPR001W; AarA
7. citrate <=> H2O + cis-aconitate
   catalysed by: aconitase; AcnB; AcnA; mitochondrial aconitate hydratase [mitochondrial matrix]; IRP1; YLR304C; Acn
8. H2O + cis-aconitate <=> D-threo-isocitrate
   catalysed by: aconitase; AcnB; IRP1; Acn; YLR304C; mitochondrial aconitate hydratase [mitochondrial matrix]; AcnA
9. D-threo-isocitrate <=> glyoxylate + succinate
   catalysed by: Icl; AceA (needs or is activated by Mg2+) (inhibited by glycolate, methylmalonate, itaconate, succinate, 3-phospho-D-glycerate, 5,5'-dithio-bis-2-nitrobenzoate, allicin, 2-oxoglutarate, 3-nitropropanoate, Hg2+, 2-hydroxymalonate, phosphoenolpyruvate, oxalate, cis-aconitate, chloride, Ca2+, iodoacetate, malonate); Icl (needs or is activated by Mg2+, Mn2+) (inhibited by oxalate, 3-nitropropanoate, itaconate, (S)-malate, 3-bromopyruvate, itaconic anhydride)
10. succinate + an electron-transfer quinone => fumarate + an electron-transfer quinol
   catalysed by: SdhA [membrane]; succinate dehydrogenase complex (complex II subunit 5, complex II subunit 7, complex II subunit 8, complex II subunit 1, complex II subunit 6, complex II subunit 3, complex II subunit 4, complex II subunit 2) (needs or is activated by UQH2 [mitochondrial membrane part], ATP [mitochondrial membrane part]) (inhibited by thenoyl trifluoro acetone [mitochondrial membrane part], oxaloacetate [mitochondrial membrane part]); SDH (succinate dehydrogenase membrane anchor subunit, succinate dehydrogenase iron-sulfur protein subunit, succinate dehydrogenase flavoprotein, succinate dehydrogenase cytochrome b)
11. ATP + oxaloacetate => CO2 + phosphoenolpyruvate + ADP
   catalysed by: phosphoenolpyruvate carboxykinase (ATP); Pck (needs or is activated by Mg2+, Ca2+) (inhibited by phosphoenolpyruvate, ATP)
12. coenzyme A + a 2,3,4-saturated fatty acid + ATP => AMP + diphosphate + a 2,3,4-saturated fatty acyl CoA
   catalysed by: long-chain-fatty-acid--CoA ligase 1; hBG1; long-chain acyl-CoA synthetase 8 ACSBG2; long-chain acyl-CoA synthetase 7 [peroxisome]; LACS 5; LACS 6; FadD (needs or is activated by Mg2+) (inhibited by perchlorate, thiocyanate); medium-chain acyl-CoA synthetase [peroxisomal membrane]; LACS 3; long-chain acyl-CoA synthetase 6 [peroxisome]; FATP-2 [peroxisomal membrane]; LACS 4; FadK [plasma membrane]
13. a 2,3,4-saturated fatty acyl CoA + O2 => hydrogen peroxide + a (2E)-alk-2-enoyl-CoA
   catalysed by: AT5G65110; acyl coA dehydrogenase; fatty-acyl coenzyme A oxidase [peroxisome]; ACX1; ACX4; peroxisomal acyl-coenzyme A oxidase 2 [peroxisome]; fatty-acyl coenzyme A oxidase [peroxisome] (needs or is activated by oleate [peroxisome]); AT1G06290 [peroxisome]; AOX [peroxisome]
14. a (3S)-3-hydroxyacyl-CoA => H2O + a (2E)-alk-2-enoyl-CoA
   catalysed by: SCEH [mitochondrion]; peroxisomal fatty acid β-oxidation multifunctional protein AIM1; FadB (inhibited by tris-hydrochloride, iodoacetamide); PBE [peroxisome]; multifunctional protein MFP III; multifunctional protein MFP II [glyoxysome]; MFP a [peroxisome]; multifunctional protein MFP I [glyoxysome]; FadJ
